Chemical Signaling Regulates Axon Regeneration via the GPCR–GqA Pathway in Caenorhabditis elegans
Chemical Signaling Regulates Axon Regeneration via the GPCR–Gqα Pathway in Caenorhabditis elegans. Tatsuhiro Shimizu, et al. J Neurosci. 2022 Feb 2;42(5):720-730. PMC8808735, F9

A schematic model for regulating axon regeneration by chemical signaling pathways. ascr#5 activates the EGL-30–EGL-8–TPA-1 signaling cascade via SRG-36/SRG-37 GPCRs to promote axon regeneration. AEA activates the Goα protein GOA-1 via NPR-19/NPR-32 GPCRs, which antagonizes EGL-30, inhibiting axon regeneration. Axon regeneration in C. elegans is determined by the balance of stimulatory (ascr#5) and inhibitory (AEA) chemical signals transduced by Gα protein signaling pathways.

Automatic matches of the figure's words to Caenorhabditis elegans gene names (unchecked): srg-36, srg-37, egl-30, tpa-1, npr-19, npr-32, goa-1
